EC 2.4.1.244: N-acetyl-beta-glucosaminyl-glycoprotein 4-beta-N-acetylgalactosaminyltransferase (BRENDA)
Reaction: UDP-N-acetyl-alpha-D-galactosamine + N-acetyl-beta-D-glucosaminyl group = UDP + N-acetyl-beta-D-galactosaminyl-(1->4)-N-acetyl-beta-D-glucosaminyl group
Class: Transferases > Glycosyltransferases > Hexosyltransferases
Synonyms: B4GALNT3, beta 1,4-N-acetylgalactosaminyltransferase-A, beta1,4-N-acetylgalactosaminyltransferase, beta1,4-N-acetylgalactosaminyltransferase II, beta1,4-N-acetylgalactosaminyltransferase III, beta1,4-N-acetylgalactosaminyltransferase IV, beta1,4-N-acetylgalactosaminyltransferase-III, beta1,4-N-acetylgalactosaminyltransferases, beta4GalNAc-T3, beta4GalNAc-T4, beta4GalNAcT, beta4GalNAcT-II, beta4GalNAcTA, beta4GalNAcTB, N,N'-diacetyllactosediamine synthase, N-acetyl-beta-glucosaminyl-glycoprotein 4-beta-N-acetylgalactosaminyltransferase 1, N-acetyl-beta-glucosaminyl-glycoprotein 4-beta-N-acetylgalactosaminyltransferase 2

Protein:
- Homo sapiens, Drosophila melanogaster, Drosophila sp. (in: flies) [Ikehara 2006, Sasaki 2007, Haines 2007, Malagolini 2007, Huang 2007, Johswich 2009]
- B4GALNT3 (Q6L9W6); Homo sapiens [Sato 2003]
- B4GALNT3 (Q6L9W6) (gene B4GALNT3); Homo sapiens [Che 2014]
- B4GALNT4 (Q76KP1); Homo sapiens [Gotoh 2004, Fiete 2012]
- beta4GalNAcTA (Q7KN92); Drosophila melanogaster [Haines 2005]

Natural substrates and products:
- flies mutant for beta4GalNAcTA are viable and fertile but display behavioral phenotypes suggestive of essential roles for GalNAc-beta1,4-GlcNAc containing glycoconjugates in neuronal and/or muscular function; Drosophila melanogaster [Haines 2005]
- flies mutant for beta4GalNAcTB are viable and display no evident morphological or behavioral phenotypes; Drosophila melanogaster [Haines 2005]
- the enzyme could transfer GalNAc residues, producing N,N'-diacetylgalactosediamine structures at least in N-glycans and probably in both N- and O-glycans; Homo sapiens [Sato 2003]
- UDP-N-acetyl-D-galactosamine + N-acetyl-beta-D-glucosaminyl-R group -> UDP + N-acetyl-beta-D-galactosaminyl-(1,4)-N-acetyl-beta-D-glucosaminyl-R group (beta4Gal-NAcTA has at least three distinct, tissue-specific roles in neurons and muscles. Substrates are present in both neural and muscle cells that require glycosylation by beta4GalNAcTA for normal function); Drosophila sp. (in: flies) [Haines 2007]
- UDP-N-acetyl-D-galactosamine + N-acetyl-beta-D-glucosaminyl-R group -> UDP + N-acetyl-beta-D-galactosaminyl-(1,4)-N-acetyl-beta-D-glucosaminyl-R group (beta4GalNAcTA contributs to the synthesis of the GalNAcbeta1,4GlcNA structure in vivo and may play a role in the physiological or neuronal development of Drosophila); Drosophila sp. (in: flies) [Sasaki 2007]

Substrates and products:
- enzyme B4GALNT3 primarily modifies N-glycans of epithelial growth factor receptor, EGFR, in LacdiNAc by Wisteria floribunda agglutinin pull down assays; Homo sapiens [Che 2014]
- no activity with GalNac; Drosophila melanogaster [Sasaki 2007]
- the enzyme mediates the protein-specific addition of beta1,4-linked GalNAc to core 2 O-linked structures both in vivo and in vitro; Homo sapiens [Fiete 2012]
- the most efficient acceptor substrate in the N-glycans examined is a non-fucosylated bi-antennary one. The enzyme shows no activity towards chondroitin-related acceptors containing GlcUA as their non-reducing termini; Homo sapiens [Sato 2003]
- UDP-GalNAc + Gal-beta-(1,4)-GlcNAc-beta-(1,2)-Man-alpha-(1,6)-[GlcNAc-beta-(1,2)-Man-alpha-(1,3)]Man-beta-(1,4)-GlcNAc-beta-(1,4)-[Fuc-alpha-(1,6)]-GlcNAc-2-pyridylaminoside -> UDP + GalNAc-beta(1,4)-Gal-beta-(1,4)-GlcNAc-beta-(1,2)-Man-alpha-(1,6)-[GlcNAc-beta-(1,2)-Man-alpha-(1,3)]Man-beta-(1,4)-GlcNAc-beta-(1,4)-[Fuc-alpha-(1,6)]-GlcNAc-2-pyridylaminoside (26.7% of the activity with GlcNAc-beta-(1,2)-Man-alpha-(1,6)-[GlcNAc-beta-(1,2)-Man-alpha-(1,3)]Man-beta-(1,4)-GlcNAc-beta-(1,4)-GlcNAc-2-pyridylaminoside); Homo sapiens [Gotoh 2004]
- UDP-GalNAc + Gal-beta-(1,4)-GlcNAc-beta-(1,2)-Man-alpha-(1,6)-[GlcNAc-beta-(1,2)-Man-alpha-(1,3)]Man-beta-(1,4)-GlcNAc-beta-(1,4)-[Fuc-alpha-(1,6)]-GlcNAc-2-pyridylaminoside -> UDP + GalNAc-beta(1,4)-Gal-beta-(1,4)-GlcNAc-beta-(1,2)-Man-alpha-(1,6)-[GlcNAc-beta-(1,2)-Man-alpha-(1,3)]Man-beta-(1,4)-GlcNAc-beta-(1,4)-[Fuc-alpha-(1,6)]-GlcNAc-2-pyridylaminoside (51.7% of the activity with GlcNAc-beta-(1,2)-Man-alpha-(1,6)-[GlcNAc-beta-(1,2)-Man-alpha-(1,3)]Man-beta-(1,4)-GlcNAc-beta-(1,4)-GlcNAc-2-pyridylaminoside); Homo sapiens [Sato 2003]
- UDP-GalNAc + Gal-beta-(1,4)-GlcNAc-beta-(1,2)-Man-alpha-(1,6)-[GlcNAc-beta-(1,2)-Man-alpha-(1,3)]Man-beta-(1,4)-GlcNAc-beta-(1,4)-GlcNAc-2-pyridylaminoside -> UDP + Gal-beta-(1,4)-GalNAc-beta(1,4)-GlcNAc-beta-(1,2)-Man-alpha-(1,6)-[GlcNAc-beta-(1,2)-Man-alpha-(1,3)]Man-beta-(1,4)-GlcNAc-beta-(1,4)-GlcNAc-2-pyridylaminoside (26.2% of the activity with GlcNAc-beta-(1,2)-Man-alpha-(1,6)-[GlcNAc-beta-(1,2)-Man-alpha-(1,3)]Man-beta-(1,4)-GlcNAc-beta-(1,4)-GlcNAc-2-pyridylaminoside); Homo sapiens [Gotoh 2004]
- UDP-GalNAc + Gal-beta-(1,4)-GlcNAc-beta-(1,2)-Man-alpha-(1,6)-[GlcNAc-beta-(1,2)-Man-alpha-(1,3)]Man-beta-(1,4)-GlcNAc-beta-(1,4)-GlcNAc-2-pyridylaminoside -> UDP + Gal-beta-(1,4)-GalNAc-beta(1,4)-GlcNAc-beta-(1,2)-Man-alpha-(1,6)-[GlcNAc-beta-(1,2)-Man-alpha-(1,3)]Man-beta-(1,4)-GlcNAc-beta-(1,4)-GlcNAc-2-pyridylaminoside (45% of the activity with GlcNAc-beta-(1,2)-Man-alpha-(1,6)-[GlcNAc-beta-(1,2)-Man-alpha-(1,3)]Man-beta-(1,4)-GlcNAc-beta-(1,4)-GlcNAc-2-pyridylaminoside); Homo sapiens [Sato 2003]
- UDP-GalNAc + GlcNAc-beta-(1,2)-Man-alpha-(1,6)-[Gal-beta-(1,4)-GlcNAc-beta-(1,2)-Man-alpha-(1,3)]Man-beta-(1,4)-GlcNAc-beta-(1,4)-[Fuc-alpha-(1,6)]-GlcNAc-2-pyridylaminoside -> UDP + GalNAc-beta(1,4)-GlcNAc-beta-(1,2)-Man-alpha-(1,6)-[Gal-beta-(1,4)-GlcNAc-beta-(1,2)-Man-alpha-(1,3)]Man-beta-(1,4)-[Fuc-alpha-(1,6)]-GlcNAc-beta-(1,4)-GlcNAc-2-pyridylaminoside (3.4% of the activity with GlcNAc-beta-(1,2)-Man-alpha-(1,6)-[GlcNAc-beta-(1,2)-Man-alpha-(1,3)]Man-beta-(1,4)-GlcNAc-beta-(1,4)-GlcNAc-2-pyridylaminoside); Homo sapiens [Gotoh 2004]
- UDP-GalNAc + GlcNAc-beta-(1,2)-Man-alpha-(1,6)-[Gal-beta-(1,4)-GlcNAc-beta-(1,2)-Man-alpha-(1,3)]Man-beta-(1,4)-GlcNAc-beta-(1,4)-[Fuc-alpha-(1,6)]-GlcNAc-2-pyridylaminoside -> UDP + GalNAc-beta(1,4)-GlcNAc-beta-(1,2)-Man-alpha-(1,6)-[Gal-beta-(1,4)-GlcNAc-beta-(1,2)-Man-alpha-(1,3)]Man-beta-(1,4)-[Fuc-alpha-(1,6)]-GlcNAc-beta-(1,4)-GlcNAc-2-pyridylaminoside (5% of the activity with GlcNAc-beta-(1,2)-Man-alpha-(1,6)-[GlcNAc-beta-(1,2)-Man-alpha-(1,3)]Man-beta-(1,4)-GlcNAc-beta-(1,4)-GlcNAc-2-pyridylaminoside); Homo sapiens [Sato 2003]
- UDP-GalNAc + GlcNAc-beta-(1,2)-Man-alpha-(1,6)-[Gal-beta-(1,4)-GlcNAc-beta-(1,2)-Man-alpha-(1,3)]Man-beta-(1,4)-GlcNAc-beta-(1,4)-[Fuc-alpha-(1,6)]-GlcNAc-2-pyridylaminoside -> UDP + GalNAc-beta-(1,4)-GlcNAc-beta-(1,2)-Man-alpha-(1,6)-[Gal-beta-(1,4)-GlcNAc-beta-(1,2)-Man-alpha-(1,3)]Man-beta-(1,4)-[Fuc-alpha-(1,6)]-GlcNAc-beta-(1,4)-GlcNAc-2-pyridylaminoside; Drosophila melanogaster [Sasaki 2007]
- UDP-GalNAc + GlcNAc-beta-(1,2)-Man-alpha-(1,6)-[Gal-beta-(1,4)-GlcNAc-beta-(1,2)-Man-alpha-(1,3)]Man-beta-(1,4)-GlcNAc-beta-(1,4)-GlcNAc-2-pyridylaminoside -> UDP + GalNAc-beta(1,4)-GlcNAc-beta-(1,2)-Man-alpha-(1,6)-[Gal-beta-(1,4)-GlcNAc-beta-(1,2)-Man-alpha-(1,3)]Man-beta-(1,4)-GlcNAc-beta-(1,4)-GlcNAc-2-pyridylaminoside (16.2% of the activity with GlcNAc-beta-(1,2)-Man-alpha-(1,6)-[GlcNAc-beta-(1,2)-Man-alpha-(1,3)]Man-beta-(1,4)-GlcNAc-beta-(1,4)-GlcNAc-2-pyridylaminoside); Homo sapiens [Gotoh 2004]
- UDP-GalNAc + GlcNAc-beta-(1,2)-Man-alpha-(1,6)-[Gal-beta-(1,4)-GlcNAc-beta-(1,2)-Man-alpha-(1,3)]Man-beta-(1,4)-GlcNAc-beta-(1,4)-GlcNAc-2-pyridylaminoside -> UDP + GalNAc-beta(1,4)-GlcNAc-beta-(1,2)-Man-alpha-(1,6)-[Gal-beta-(1,4)-GlcNAc-beta-(1,2)-Man-alpha-(1,3)]Man-beta-(1,4)-GlcNAc-beta-(1,4)-GlcNAc-2-pyridylaminoside (21.6% of the activity with GlcNAc-beta-(1,2)-Man-alpha-(1,6)-[GlcNAc-beta-(1,2)-Man-alpha-(1,3)]Man-beta-(1,4)-GlcNAc-beta-(1,4)-GlcNAc-2-pyridylaminoside); Homo sapiens [Sato 2003]
- UDP-GalNAc + GlcNAc-beta-(1,2)-Man-alpha-(1,6)-[GlcNAc-beta-(1,2)-Man-alpha-(1,3)]Man-beta-(1,4)-GlcNAc-beta-(1,4)-[Fuc-alpha-(1,6)]-GlcNAc-2-pyridylaminoside -> UDP + GalNAc-beta(1,4)-GlcNAc-beta-(1,2)-Man-alpha-(1,6)-[GlcNAc-beta-(1,2)-Man-alpha-(1,3)]Man-beta-(1,4)-GlcNAc-beta-(1,4)-GlcNAc-2-pyridylaminoside (76.8% of the activity with GlcNAc-beta-(1,2)-Man-alpha-(1,6)-[GlcNAc-beta-(1,2)-Man-alpha-(1,3)]Man-beta-(1,4)-GlcNAc-beta-(1,4)-GlcNAc-2-pyridylaminoside); Homo sapiens [Gotoh 2004]
- UDP-GalNAc + GlcNAc-beta-(1,2)-Man-alpha-(1,6)-[GlcNAc-beta-(1,2)-Man-alpha-(1,3)]Man-beta-(1,4)-GlcNAc-beta-(1,4)-[Fuc-alpha-(1,6)]-GlcNAc-2-pyridylaminoside -> UDP + GalNAc-beta(1,4)-GlcNAc-beta-(1,2)-Man-alpha-(1,6)-[GlcNAc-beta-(1,2)-Man-alpha-(1,3)]Man-beta-(1,4)-GlcNAc-beta-(1,4)-GlcNAc-2-pyridylaminoside (87.1% of the activity with GlcNAc-beta-(1,2)-Man-alpha-(1,6)-[GlcNAc-beta-(1,2)-Man-alpha-(1,3)]Man-beta-(1,4)-GlcNAc-beta-(1,4)-GlcNAc-2-pyridylaminoside); Homo sapiens [Sato 2003]
- UDP-GalNAc + GlcNAc-beta-(1,2)-Man-alpha-(1,6)-[GlcNAc-beta-(1,2)-Man-alpha-(1,3)]Man-beta-(1,4)-GlcNAc-beta-(1,4)-GlcNAc-2-pyridylaminoside -> UDP + GalNAc-beta(1,4)-GlcNAc-beta-(1,2)-Man-alpha-(1,6)-[GlcNAc-beta-(1,2)-Man-alpha-(1,3)]Man-beta-(1,4)-GlcNAc-beta-(1,4)-GlcNAc-2-pyridylaminoside; Homo sapiens [Gotoh 2004, Sato 2003]
- UDP-GalNAc + GlcNAc-beta-(1,3)-GalNAc-alpha-p-nitrophenyl -> UDP + GalNAc-beta-(1,4)-GlcNAc-beta-(1,3)-GalNAc-alpha-p-nitrophenyl; Drosophila melanogaster, Homo sapiens [Sasaki 2007, Malagolini 2007, Huang 2007]
- UDP-GalNAc + GlcNAc-beta-(1,3)-GalNAc-alpha-p-nitrophenyl -> UDP + GalNAc-beta-(1,4)-GlcNAc-beta-(1,3)-GalNAc-alpha-p-nitrophenyl (20.0% of the activity with GlcNAcbeta-O-benzyl); Homo sapiens [Gotoh 2004]
- UDP-GalNAc + GlcNAc-beta-(1,3)Fuc-dansyl -> UDP + GalNAc-beta-(1,4)-GlcNAc-beta-(1,3)Fuc-dansyl; Drosophila melanogaster [Sasaki 2007]
- UDP-GalNAc + GlcNAc-beta-(1,6)-GalNAc-alpha-p-nitrophenyl -> UDP + GalNAc-beta-(1,4)-GlcNAc-beta-(1,6)-GalNAc-alpha-p-nitrophenyl (190.7% of the activity with GlcNAcbeta-O-benzyl); Homo sapiens [Gotoh 2004]
- UDP-GalNAc + GlcNAc-beta-(1,6)[Gal-beta-(1,3)]GalNAc-alpha-p-nitrophenyl -> UDP + GalNAc-beta-(1,4)-GlcNAc-beta-(1,6)[Gal-beta-(1,3)]GalNAc-alpha-p-nitrophenyl (15.2% of the activity with GlcNAcbeta-O-benzyl); Homo sapiens [Gotoh 2004]
- UDP-GalNAc + GlcNAc-p-nitrophenyl -> ?; Drosophila melanogaster [Johswich 2009]
- UDP-GalNAc + GlcNAcbeta-O-benzyl -> UDP + GalNAc-beta-(1,4)-GlcNAcbeta-O-benzyl; Homo sapiens [Gotoh 2004, Sato 2003]
- UDP-N-acetyl-alpha-D-galactosamine + N-acetyl-beta-D-glucosamine -> UDP + N-acetyl-beta-D-galactosaminyl-(1->4)-N-acetyl-beta-D-glucosamine (enzyme B4GALNT3 transfers N-acetylgalactosamine (GalNAc) to the non-reducing N-acetylglucosamine (GlcNAc) to form GalNAcbeta1-4GlcNAc (LacdiNAc) in an in vitro enzymatic assay); Homo sapiens [Che 2014]
- UDP-N-acetyl-alpha-D-galactosamine + N-acetyl-beta-D-glucosaminyl group -> UDP + N-acetyl-beta-D-galactosaminyl-(1->4)-N-acetyl-beta-D-glucosaminyl group; Homo sapiens [Che 2014]
- UDP-N-acetyl-D-galactosamine + GlcNAcbeta1,2Manalpha1,6[GlcNAcbeta1,2Manalpha1,3]Manbeta1,4GlcNAcbeta1,4GlcNAc-aminopyridine -> ?; Drosophila sp. (in: flies) [Sasaki 2007]
- UDP-N-acetyl-D-galactosamine + GlcNAcbeta1,2Manalpha1,6[GlcNAcbeta1,4[GlcNAcbeta1,2]Manalpha1,3]Manbeta1,4GlcNAcbeta1,4GlcNAc-aminopyridine -> ?; Drosophila sp. (in: flies) [Sasaki 2007]
- UDP-N-acetyl-D-galactosamine + GlcNAcbeta1,3Fuc-dansyl -> ? (GalNAc is efficiently transferred toward N-glycans, O-glycans, and the arthro-series glycosphingolipids); Drosophila sp. (in: flies) [Sasaki 2007]

Activators (+):
- beta4Gal-NAcTB pilot protein (generates a functionally active beta4GalNAcTB, in the absence of beta4Gal-NAcTB pilot protein inactive beta4GalNAcTB is trapped in the endoplasmic reticulum); Drosophila melanogaster [Johswich 2009]

Inhibitors (-):
- beta4GalNAcT-II acts as a negative regulator of carbohydrate determinant sialyl Lewis x expression in colon cancer; Homo sapiens [Malagolini 2007]

Function:
- malfunction (B4GALNT3 overexpression enhances colon cancer cell malignant phenotypes in vitro and in vivo. B4GALNT3 knockdown suppresses EGF-induced phosphorylation of epithelial growth factor receptor, EGFR, and its downstream signaling molecules. B4GALNT3 knockdown inhibits EGFR activity, decreases EGF-induced migration and invasion in colon cancer cells, and promotes EGFR degradation in colon cancer cells, overview); Homo sapiens [Che 2014]
- physiological function (beta1,4-N-acetylgalactosaminyltransferase III modulates cancer stemness through EGFR signaling pathway in colon cancer cells, B4GALNT3 regulates cancer stemness and the invasive properties of colon cancer cells through modifying EGFR glycosylation and signaling. B4GALNT3 expression is positively correlated with advanced stages and poor survival in colorectal cancer patients); Homo sapiens [Che 2014]

Expression:
- up-regulated (expression of B4GALNT3 is regulated in colonospheres); Homo sapiens [Che 2014]

Localisation:
- endoplasmic reticulum; Drosophila melanogaster [Johswich 2009]
- Golgi apparatus; Drosophila melanogaster [Johswich 2009]
- Golgi apparatus (apical Golgi localization. The supra-nuclear expression of the enzyme is essential for the formation of GalNAC-beta-(1,4)-GlcNAc on the surface of mucous cells); Homo sapiens [Ikehara 2006]

Source tissue:
- colon; Homo sapiens [Malagolini 2007]
- colon (highly expressed in); Homo sapiens [Sato 2003]
- colon (mainly expressed in); Homo sapiens [Che 2014]
- colon cancer cell (primary, B4GALNT3 expression in different stage of colorectal tumors, overview); Homo sapiens [Che 2014]
- colonic cancer cell; Homo sapiens [Malagolini 2007]
- colonic cancer cell (enhanced expression in primary colon tumors); Homo sapiens [Huang 2007]
- embryo (beta4GalNAcT mRNA is expressed throughout the life cycle of the fly, i.e., from the embryo stage. In the larval stage, mRNA is expressed to a greater extent in the eye disc and larval brain than in the wing disc and leg disc); Drosophila sp. (in: flies) [Sasaki 2007]
- epithelial cell (high enzyme expression level in epithelial cells of gastric mucosa); Homo sapiens [Che 2014]
- gastric mucosa; Homo sapiens [Ikehara 2006, Che 2014]
- HCT-116 cell; Homo sapiens [Che 2014]
- HCT-15 cell; Homo sapiens [Che 2014]
- HT-29 cell; Homo sapiens [Che 2014]
- larva; Drosophila melanogaster [Johswich 2009]
- larva (beta4GalNAcT mRNA is expressed throughout the life cycle of the fly, i.e., from the embryo stage. In the larval stage, mRNA is expressed to a greater extent in the eye disc and larval brain than in the wing disc and leg disc); Drosophila sp. (in: flies) [Sasaki 2007]
- muscle (beta4Gal-NAcTA has at least three distinct, tissue-specific roles in neurons and muscles. Substrates are present in both neural and muscle cells that require glycosylation by beta4GalNAcTA for normal function); Drosophila sp. (in: flies) [Haines 2007]
- neuron (beta4Gal-NAcTA has at least three distinct, tissue-specific roles in neurons and muscles. Substrates are present in both neural and muscle cells that require glycosylation by beta4GalNAcTA for normal function); Drosophila sp. (in: flies) [Haines 2007]
- neuron (highly expressed in the developmental and adult neuronal tissues); Drosophila sp. (in: flies) [Sasaki 2007]
- stomach (highly expressed in); Homo sapiens [Sato 2003]
- stomach (mainly expressed in); Homo sapiens [Che 2014]
- SW-480 cell; Homo sapiens [Che 2014]
- testis (highly expressed in); Homo sapiens [Sato 2003]
- testis (mainly expressed in); Homo sapiens [Che 2014]

Variants:
- B4GALNT3 overexpression enhances colon cancer cell malignant phenotypes in vitro and in vivo. Knockdown of B4GALNT3 using small interfering (si) RNAs in colon cancer cell lines (HCT116, SW480, HCT15, and HT29 cells) decrease sphere formation and the expression of stem cell markers, OCT4 and. NANOG. B4GALNT3 knockdown suppresses EGF-induced phosphorylation of epithelial growth factor receptor, EGFR, and its downstream signaling molecules; Homo sapiens [Che 2014]

Cloning:
- expressed in HCT-116 cells; Homo sapiens [Huang 2007]
- expressed in in HEK-293T cells; Homo sapiens [Fiete 2012]
- expressed in LS-174T cells; Homo sapiens [Malagolini 2007]
- expressed in S2 cells; Drosophila melanogaster [Johswich 2009]
- expressed in sf21 cells; Drosophila melanogaster [Sasaki 2007]
- full-length cDNA is cloned into vectors for expression in cultured Drosophila S2; Drosophila melanogaster [Haines 2005]
- gene B4GALNT3; Homo sapiens [Che 2014]
- the putative catalytic domain of beta4GalNAc-T4 is expressed as a secreted protein fused with a FLAG peptide in HEK293T cells; Homo sapiens [Gotoh 2004]
- truncated form of the human enzyme is expressed in HEK293T cells as a soluble protein; Homo sapiens [Sato 2003]

Purification:
- anti-FLAG M1 affinity gel filtration; Drosophila melanogaster [Sasaki 2007]

Application:
- GalNAC-beta-(1,4)-GlcNAc and beta4GalNAc-T3 are novel differentiation markers of surface mucous cells in the gastric mucosa; Homo sapiens [Ikehara 2006]

Names used:
- B4GALNT3; Homo sapiens [Che 2014]
- beta 1,4-N-acetylgalactosaminyltransferase-A; Drosophila melanogaster [Sasaki 2007]
- beta1,4-N-acetylgalactosaminyltransferase; Drosophila sp. (in: flies), Homo sapiens [Sasaki 2007, Fiete 2012]
- beta1,4-N-acetylgalactosaminyltransferase II; Homo sapiens [Malagolini 2007]
- beta1,4-N-acetylgalactosaminyltransferase III; Homo sapiens [Sato 2003, Huang 2007]
- beta1,4-N-acetylgalactosaminyltransferase IV; Homo sapiens [Sato 2003]
- beta1,4-N-acetylgalactosaminyltransferase-III; Homo sapiens [Sato 2003]
- beta4GalNAc-T3; Homo sapiens [Ikehara 2006, Sato 2003, Huang 2007]
- beta4GalNAc-T4; Homo sapiens [Gotoh 2004, Sato 2003, Fiete 2012]
- beta4GalNAcT; Drosophila melanogaster, Drosophila sp. (in: flies) [Sasaki 2007]
- beta4GalNAcT-II; Homo sapiens [Malagolini 2007]
- beta4GalNAcTA; Drosophila melanogaster [Haines 2005]
- beta4GalNAcTB; Drosophila melanogaster [Haines 2005, Johswich 2009]
- N,N'-diacetyllactosediamine synthase; Homo sapiens [Ikehara 2006]
- N-acetyl-beta-glucosaminyl-glycoprotein 4-beta-N-acetylgalactosaminyltransferase 1; Homo sapiens [Gotoh 2004]
- N-acetyl-beta-glucosaminyl-glycoprotein 4-beta-N-acetylgalactosaminyltransferase 2; Homo sapiens [Sato 2003]

References:
[Gotoh 2004] Gotoh, M.; Sato, T.; Kiyohara, K.; Kameyama, A.; Kikuchi, N.; Kwon, Y.D.; Ishizuka, Y.; Iwai, T.; Nakanishi, H.; Narimatsu, H. Molecular cloning and characterization of beta1,4-N-acetylgalactosaminyltransferases IV synthesizing N,N'-diacetyllactosediamine (2004), FEBS Lett., 562, 134-140.
[Haines 2005] Haines, N.; Irvine, K.D. Functional analysis of Drosophila beta1,4-N-acetylgalactosaminyltransferases (2005), Glycobiology, 15, 335-346.
[Ikehara 2006] Ikehara, Y.; Sato, T.; Nakamura, S.; Gotoh, M.; Ikehara, S.K.; Kiyohara, K.; Aoki, C.; Iwai, T.; Nakanishi, H.; Hirabayashi, J.; Tatematsu, M.; Narimatsu, H. Apical Golgi localization of N,N'-diacetyllactosediamine synthase, beta4GalNAc-T3, is responsible for LacdiNAc expression on gastric mucosa (2006), Glycobiology, 16, 777-785.
[Sato 2003] Sato, T.; Gotoh, M.; Kiyohara, K.; Kameyama, A.; Kubota, T.; Kikuchi, N.; Ishizuka, Y.; Iwasaki, H.; Togayachi, A.; Kudo, T.; Ohkura, T.; Nakanishi, H.; Narimatsu, H. Molecular cloning and characterization of a novel human beta1,4-N-acetylgalactosaminyltransferase, beta4GalNAc-T3, responsible for the synthesis of N,N'-diacetyllactosediamine, GalNAc beta1-4GlcNAc (2003), J. Biol. Chem., 278, 47534-47544.
[Sasaki 2007] Sasaki, N.; Yoshida, H.; Fuwa, T.J.; Kinoshita-Toyoda, A.; Toyoda, H.; Hirabayashi, Y.; Ishida, H.; Ueda, R.; Nishihara, S. Drosophila beta1,4-N-acetylgalactosaminyltransferase-A synthesizes the LacdiNAc structures on several glycoproteins and glycosphingolipids (2007), Biochem. Biophys. Res. Commun., 354, 522-527.
[Haines 2007] Haines, N.; Stewart, B.A. Functional roles for beta1,4-N-acetylgalactosaminyltransferase-A in Drosophila larval neurons and muscles (2007), Genetics, 175, 671-679.
[Malagolini 2007] Malagolini, N.; Santini, D.; Chiricolo, M.; DallOlio, F. Biosynthesis and expression of the Sda and sialyl Lewis x antigens in normal and cancer colon (2007), Glycobiology, 17, 688-697.
[Huang 2007] Huang, J.; Liang, J.T.; Huang, H.C.; Shen, T.L.; Chen, H.Y.; Lin, N.Y.; Che, M.I.; Lin, W.C.; Huang, M.C. Beta1,4-N-acetylgalactosaminyltransferase III enhances malignant phenotypes of colon cancer cells (2007), Mol. Cancer Res., 5, 543-552.
[Johswich 2009] Johswich, A.; Kraft, B.; Wuhrer, M.; Berger, M.; Deelder, A.M.; Hokke, C.H.; Gerardy-Schahn, R.; Bakker, H. Golgi targeting of Drosophila melanogaster beta4GalNAcTB requires a DHHC protein family-related protein as a pilot (2009), J. Cell Biol., 184, 173-183.
[Fiete 2012] Fiete, D.; Beranek, M.; Baenziger, J.U. Peptide-specific transfer of N-acetylgalactosamine to O-linked glycans by the glycosyltransferases beta1,4-N-acetylgalactosaminyl transferase 3 (beta4GalNAc-T3) and beta4GalNAc-T4 (2012), J. Biol. Chem., 287, 29204-29212.
[Che 2014] Che, M.I.; Huang, J.; Hung, J.S.; Lin, Y.C.; Huang, M.J.; Lai, H.S.; Hsu, W.M.; Liang, J.T.; Huang, M.C. beta1,4-N-acetylgalactosaminyltransferase III modulates cancer stemness through EGFR signaling pathway in colon cancer cells (2014), Oncotarget, 5, 3673-3684.